# REV regulon

Organism: Arabidopsis thaliana
Source: AGRIS AtRegNet

Activated targets (1):
- VND7 (AT1G71930), vascular related NAC-domain protein 7: direct, PMID 25265867

Targets with no stated sign (1):
- PAL4 (AT3G10340), phenylalanine ammonia-lyase 4: direct, PMID 25533953

Regulator gene: AT5G60690, Homeobox-leucine zipper family protein / lipid-binding START domain-containing protein
